2 reactions in ModelSEED biochemistry, ordered through shared intermediates.

1. rxn43464 | unnamed reaction | UDP-glucose + Myricetin => UDP + H+ + myricetin 3-O-beta-D-glucoside | dG'0 -18.3 +/- 0.5 kcal/mol (eQuilibrator)
2. rxn45291 | unnamed reaction | UDP-glucose + myricetin 3-O-beta-D-glucoside <=> UDP + H+ + myricetin 3-O-gentiobioside | dG'0 -3.0 +/- 0.6 kcal/mol (eQuilibrator)

The MetaCyc pathway above is myricetin gentiobioside biosynthesis.
Classes: Flavonol Biosynthesis; Flavonoid Biosynthesis; Phenylpropanoid Derivative Biosynthesis; Secondary Metabolite Biosynthesis